Drug group: Proguanil
KEGG drug group DG01018

[Class]
  Antiparasitic
  DG01932  Antifolate, antiprotozoal
  Metabolizing enzyme substrate
  DG01639  CYP2C19 substrate

[Members]
  D08428  Proguanil (INN)
  D02487  Proguanil hydrochloride (JAN/USP)

[Comment]
  ATC code: P01BB01
